(+)-cis,cis-nepetalactol synthase
Rhea reaction RHEA:61420

Enzyme classification: EC 5.5.1.35, (+)-cis,cis-nepetalactol synthase
Equation: (S)-8-oxocitronellyl enol = cis-cis-nepetalactol
Participants:
- (S)-8-oxocitronellyl enol: CHEBI:144481; formula C10H16O2, charge 0; SMILES C/C(C=O)=C\CC[C@H](C)/C=C/O
- cis-cis-nepetalactol: CHEBI:144485; formula C10H16O2, charge 0; SMILES CC1=COC(O)[C@H]2[C@@H](C)CC[C@@H]12
Reaction SMILES (left to right): C/C(C=O)=C\CC[C@H](C)/C=C/O>>[H][C@@]12CC[C@H](C)[C@]1([H])C(O)OC=C2C
Status: approved, chemically balanced.
Cross-references: MetaCyc RXN-20746; KEGG R12521

Enzymes curated in Swiss-Prot (1 proteins, 1 organisms):
- Nepeta racemosa (Catmint) (Raceme catnip): NEPS3, (+)-cis,cis-nepetalactol synthase NEPS3 (A0A3Q8GLE8; physiological direction left-to-right; experimental; PMID:30531909, PMID:30664302)

Literature: PMID:30664302, PMID:30531909
